Alkaloid biosynthesis in Epichloe uncinata (Endophyte fungus) (Neotyphodium uncinatum)

Class: Alkaloid biosynthesis

Member: Aspartate kinase-like protein lolA1, gene lolA1, UniProt Q7LML9
  Function: Aspartokinase-like protein; part of the gene cluster that mediates the biosynthesis of loline alkaloids, potent insecticidal agents composed of a pyrrolizidine ring system and an uncommon ether bridge linking carbons 2 and 7 (PubMed:15654104). Lolines are structurally differentiated by the various modifications of the L-amino group and include norloline, loline, N-methylloline, N-acetylloline, N-acetylnorloline, and N-formylloline (PubMed:15861432, PubMed:25531527). The first committed step is the condensation of O-acetyl-L-homoserine (derived from L-aspartic acid) and L-proline, probably catalyzed by the gamma-type pyridoxal 5'-phosphate(PLP)-dependent enzyme lolC, to give the diamino diacid, NACPP (PubMed:15861432, PubMed:16755627). Ensuing cyclization, decarboxylation, and acetylation steps yield 1-exo-acetamidopyrrolizidine (AcAP) (PubMed:24374065). LolO is required for installation of the ether bridge upon the pathway intermediate, 1-exo-acetamidopyrrolizidine (AcAP) (PubMed:29537853). In sequential 2-oxoglutarate- and O(2)-consuming steps, lolO removes hydrogens from C2 and C7 of AcAP to form both carbon-oxygen bonds in N-acetylnorloline (NANL), the precursor to all other lolines (PubMed:24374065, PubMed:29537853). The enzymes lolD, lolE, lolF and lolT have also been proposed to be involved in the ether-bridge installation (PubMed:15654104). Further processing of the exocyclic moiety of NANL by fungal N-acetamidase (LolN), methyltransferase (LolM), and cytochrome P450 (LolP) enzymes, with occasional involvement of a plant acetyltransferase, generates the other known lolines (PubMed:18655839, PubMed:25531527). LolN transforms NANL to norlonine which is monomethylated and dimethylated to respectively lonine and N-methyllonine (NML) by lolM (PubMed:25531527). LolP catalyzes hydroxylation of the methyl group in N-methylloline (NML) and further oxygenation to N-formylloline (NFL) (PubMed:18655839). A plant acetyltransferase is responsible for the acetylation of loline to form N-acetylloline (NAL) (PubMed:25531527). LolA might interact with aspartate kinase to prevent feedback inhibition of its activity by these end products and thereby promote production of L-homoserine from L-aspartate (PubMed:15654104).
  Evidence for the pathway: curator inference (PMID:15654104)
Member: Aspartate kinase-like protein lolA2, gene lolA2, UniProt Q8J2J8
  Function: Aspartokinase-like protein; part of the gene cluster that mediates the biosynthesis of loline alkaloids, potent insecticidal agents composed of a pyrrolizidine ring system and an uncommon ether bridge linking carbons 2 and 7 (PubMed:15654104). Lolines are structurally differentiated by the various modifications of the L-amino group and include norloline, loline, N-methylloline, N-acetylloline, N-acetylnorloline, and N-formylloline (PubMed:15861432, PubMed:25531527). The first committed step is the condensation of O-acetyl-L-homoserine (derived from L-aspartic acid) and L-proline, probably catalyzed by the gamma-type pyridoxal 5'-phosphate(PLP)-dependent enzyme lolC, to give the diamino diacid, NACPP (PubMed:15861432, PubMed:16755627). Ensuing cyclization, decarboxylation, and acetylation steps yield 1-exo-acetamidopyrrolizidine (AcAP) (PubMed:24374065). LolO is required for installation of the ether bridge upon the pathway intermediate, 1-exo-acetamidopyrrolizidine (AcAP) (PubMed:29537853). In sequential 2-oxoglutarate- and O(2)-consuming steps, lolO removes hydrogens from C2 and C7 of AcAP to form both carbon-oxygen bonds in N-acetylnorloline (NANL), the precursor to all other lolines (PubMed:24374065, PubMed:29537853). The enzymes lolD, lolE, lolF and lolT have also been proposed to be involved in the ether-bridge installation (PubMed:15654104). Further processing of the exocyclic moiety of NANL by fungal N-acetamidase (LolN), methyltransferase (LolM), and cytochrome P450 (LolP) enzymes, with occasional involvement of a plant acetyltransferase, generates the other known lolines (PubMed:18655839, PubMed:25531527). LolN transforms NANL to norlonine which is monomethylated and dimethylated to respectively lonine and N-methyllonine (NML) by lolM (PubMed:25531527). LolP catalyzes hydroxylation of the methyl group in N-methylloline (NML) and further oxygenation to N-formylloline (NFL) (PubMed:18655839). A plant acetyltransferase is responsible for the acetylation of loline to form N-acetylloline (NAL) (PubMed:25531527). LolA might interact with aspartate kinase to prevent feedback inhibition of its activity by these end products and thereby promote production of L-homoserine from L-aspartate (PubMed:15654104).
  Evidence for the pathway: curator inference (PMID:15654104)
Member: Sulfhydrylase-like protein lolC1, gene lolC1, UniProt Q8J0B2, EC 2.5.1.-
  Cofactors: pyridoxal 5'-phosphate
  Function: Sulfhydrylase-like protein; part of the gene cluster that mediates the biosynthesis of loline alkaloids, potent insecticidal agents composed of a pyrrolizidine ring system and an uncommon ether bridge linking carbons 2 and 7 (PubMed:15654104). Lolines are structurally differentiated by the various modifications of the L-amino group and include norloline, loline, N-methylloline, N-acetylloline, N-acetylnorloline, and N-formylloline (PubMed:15861432, PubMed:25531527). The first committed step is the condensation of O-acetyl-L-homoserine (derived from L-aspartic acid) and L-proline, probably catalyzed by the gamma-type pyridoxal 5'-phosphate(PLP)-dependent enzyme lolC, to give the diamino diacid, NACPP (PubMed:15861432, PubMed:16755627). Ensuing cyclization, decarboxylation, and acetylation steps yield 1-exo-acetamidopyrrolizidine (AcAP) (PubMed:24374065). LolO is required for installation of the ether bridge upon the pathway intermediate, 1-exo-acetamidopyrrolizidine (AcAP) (PubMed:29537853). In sequential 2-oxoglutarate- and O(2)-consuming steps, lolO removes hydrogens from C2 and C7 of AcAP to form both carbon-oxygen bonds in N-acetylnorloline (NANL), the precursor to all other lolines (PubMed:24374065, PubMed:29537853). The enzymes lolD, lolE, lolF and lolT have also been proposed to be involved in the ether-bridge installation (PubMed:15654104). Further processing of the exocyclic moiety of NANL by fungal N-acetamidase (LolN), methyltransferase (LolM), and cytochrome P450 (LolP) enzymes, with occasional involvement of a plant acetyltransferase, generates the other known lolines (PubMed:18655839, PubMed:25531527). LolN transforms NANL to norlonine which is monomethylated and dimethylated to respectively lonine and N-methyllonine (NML) by lolM (PubMed:25531527). LolP catalyzes hydroxylation of the methyl group in N-methylloline (NML) and further oxygenation to N-formylloline (NFL) (PubMed:18655839). A plant acetyltransferase is responsible for the acetylation of loline to form N-acetylloline (NAL) (PubMed:25531527). LolA might interact with aspartate kinase to prevent feedback inhibition of its activity by these end products and thereby promote production of L-homoserine from L-aspartate (PubMed:15654104).
  Evidence for the pathway: curator inference (PMID:15654104)
Member: Sulfhydrylase-like protein lolC2, gene lolC2, UniProt Q5MNH8, EC 2.5.1.-
  Cofactors: pyridoxal 5'-phosphate
  Function: Sulfhydrylase-like protein; part of the gene cluster that mediates the biosynthesis of loline alkaloids, potent insecticidal agents composed of a pyrrolizidine ring system and an uncommon ether bridge linking carbons 2 and 7 (PubMed:15654104). Lolines are structurally differentiated by the various modifications of the L-amino group and include norloline, loline, N-methylloline, N-acetylloline, N-acetylnorloline, and N-formylloline (PubMed:15861432, PubMed:25531527). The first committed step is the condensation of O-acetyl-L-homoserine (derived from L-aspartic acid) and L-proline, probably catalyzed by the gamma-type pyridoxal 5'-phosphate(PLP)-dependent enzyme lolC, to give the diamino diacid, NACPP (PubMed:15861432, PubMed:16755627). Ensuing cyclization, decarboxylation, and acetylation steps yield 1-exo-acetamidopyrrolizidine (AcAP) (PubMed:24374065). LolO is required for installation of the ether bridge upon the pathway intermediate, 1-exo-acetamidopyrrolizidine (AcAP) (PubMed:29537853). In sequential 2-oxoglutarate- and O(2)-consuming steps, lolO removes hydrogens from C2 and C7 of AcAP to form both carbon-oxygen bonds in N-acetylnorloline (NANL), the precursor to all other lolines (PubMed:24374065, PubMed:29537853). The enzymes lolD, lolE, lolF and lolT have also been proposed to be involved in the ether-bridge installation (PubMed:15654104). Further processing of the exocyclic moiety of NANL by fungal N-acetamidase (LolN), methyltransferase (LolM), and cytochrome P450 (LolP) enzymes, with occasional involvement of a plant acetyltransferase, generates the other known lolines (PubMed:18655839, PubMed:25531527). LolN transforms NANL to norlonine which is monomethylated and dimethylated to respectively lonine and N-methyllonine (NML) by lolM (PubMed:25531527). LolP catalyzes hydroxylation of the methyl group in N-methylloline (NML) and further oxygenation to N-formylloline (NFL) (PubMed:18655839). A plant acetyltransferase is responsible for the acetylation of loline to form N-acetylloline (NAL) (PubMed:25531527). LolA might interact with aspartate kinase to prevent feedback inhibition of its activity by these end products and thereby promote production of L-homoserine from L-aspartate (PubMed:15654104).
  Evidence for the pathway: curator inference (PMID:15654104)
Member: Amino acid decarboxylase lolD1, gene lolD1, UniProt Q5MNI5, EC 4.1.1.-
  Cofactors: pyridoxal 5'-phosphate
  Function: Amino acid decarboxylase; part of the gene cluster that mediates the biosynthesis of loline alkaloids, potent insecticidal agents composed of a pyrrolizidine ring system and an uncommon ether bridge linking carbons 2 and 7 (PubMed:15654104). Lolines are structurally differentiated by the various modifications of the L-amino group and include norloline, loline, N-methylloline, N-acetylloline, N-acetylnorloline, and N-formylloline (PubMed:15861432, PubMed:25531527). The first committed step is the condensation of O-acetyl-L-homoserine (derived from L-aspartic acid) and L-proline, probably catalyzed by the gamma-type pyridoxal 5'-phosphate(PLP)-dependent enzyme lolC, to give the diamino diacid, NACPP (PubMed:15861432, PubMed:16755627). Ensuing cyclization, decarboxylation, and acetylation steps yield 1-exo-acetamidopyrrolizidine (AcAP) (PubMed:24374065). LolO is required for installation of the ether bridge upon the pathway intermediate, 1-exo-acetamidopyrrolizidine (AcAP) (PubMed:29537853). In sequential 2-oxoglutarate- and O(2)-consuming steps, lolO removes hydrogens from C2 and C7 of AcAP to form both carbon-oxygen bonds in N-acetylnorloline (NANL), the precursor to all other lolines (PubMed:24374065, PubMed:29537853). The enzymes lolD, lolE, lolF and lolT have also been proposed to be involved in the ether-bridge installation (PubMed:15654104). Further processing of the exocyclic moiety of NANL by fungal N-acetamidase (LolN), methyltransferase (LolM), and cytochrome P450 (LolP) enzymes, with occasional involvement of a plant acetyltransferase, generates the other known lolines (PubMed:18655839, PubMed:25531527). LolN transforms NANL to norlonine which is monomethylated and dimethylated to respectively lonine and N-methyllonine (NML) by lolM (PubMed:25531527). LolP catalyzes hydroxylation of the methyl group in N-methylloline (NML) and further oxygenation to N-formylloline (NFL) (PubMed:18655839). A plant acetyltransferase is responsible for the acetylation of loline to form N-acetylloline (NAL) (PubMed:25531527). LolA might interact with aspartate kinase to prevent feedback inhibition of its activity by these end products and thereby promote production of L-homoserine from L-aspartate (PubMed:15654104).
  Evidence for the pathway: curator inference (PMID:15654104)
Member: Amino acid decarboxylase lolD2, gene lolD2, UniProt Q5MNH7, EC 4.1.1.-
  Cofactors: pyridoxal 5'-phosphate
  Function: Amino acid decarboxylase; part of the gene cluster that mediates the biosynthesis of loline alkaloids, potent insecticidal agents composed of a pyrrolizidine ring system and an uncommon ether bridge linking carbons 2 and 7 (PubMed:15654104). Lolines are structurally differentiated by the various modifications of the L-amino group and include norloline, loline, N-methylloline, N-acetylloline, N-acetylnorloline, and N-formylloline (PubMed:15861432, PubMed:25531527). The first committed step is the condensation of O-acetyl-L-homoserine (derived from L-aspartic acid) and L-proline, probably catalyzed by the gamma-type pyridoxal 5'-phosphate(PLP)-dependent enzyme lolC, to give the diamino diacid, NACPP (PubMed:15861432, PubMed:16755627). Ensuing cyclization, decarboxylation, and acetylation steps yield 1-exo-acetamidopyrrolizidine (AcAP) (PubMed:24374065). LolO is required for installation of the ether bridge upon the pathway intermediate, 1-exo-acetamidopyrrolizidine (AcAP) (PubMed:29537853). In sequential 2-oxoglutarate- and O(2)-consuming steps, lolO removes hydrogens from C2 and C7 of AcAP to form both carbon-oxygen bonds in N-acetylnorloline (NANL), the precursor to all other lolines (PubMed:24374065, PubMed:29537853). The enzymes lolD, lolE, lolF and lolT have also been proposed to be involved in the ether-bridge installation (PubMed:15654104). Further processing of the exocyclic moiety of NANL by fungal N-acetamidase (LolN), methyltransferase (LolM), and cytochrome P450 (LolP) enzymes, with occasional involvement of a plant acetyltransferase, generates the other known lolines (PubMed:18655839, PubMed:25531527). LolN transforms NANL to norlonine which is monomethylated and dimethylated to respectively lonine and N-methyllonine (NML) by lolM (PubMed:25531527). LolP catalyzes hydroxylation of the methyl group in N-methylloline (NML) and further oxygenation to N-formylloline (NFL) (PubMed:18655839). A plant acetyltransferase is responsible for the acetylation of loline to form N-acetylloline (NAL) (PubMed:25531527). LolA might interact with aspartate kinase to prevent feedback inhibition of its activity by these end products and thereby promote production of L-homoserine from L-aspartate (PubMed:15654104).
  Evidence for the pathway: curator inference (PMID:15654104)
Member: Dioxygenase lolE1, gene lolE1, UniProt Q5MNH9, EC 1.14.11.-
  Cofactors: Fe cation
  Function: Dioxygenase; part of the gene cluster that mediates the biosynthesis of loline alkaloids, potent insecticidal agents composed of a pyrrolizidine ring system and an uncommon ether bridge linking carbons 2 and 7 (PubMed:15654104). Lolines are structurally differentiated by the various modifications of the L-amino group and include norloline, loline, N-methylloline, N-acetylloline, N-acetylnorloline, and N-formylloline (PubMed:15861432, PubMed:25531527). The first committed step is the condensation of O-acetyl-L-homoserine (derived from L-aspartic acid) and L-proline, probably catalyzed by the gamma-type pyridoxal 5'-phosphate(PLP)-dependent enzyme lolC, to give the diamino diacid, NACPP (PubMed:15861432, PubMed:16755627). Ensuing cyclization, decarboxylation, and acetylation steps yield 1-exo-acetamidopyrrolizidine (AcAP) (PubMed:24374065). LolO is required for installation of the ether bridge upon the pathway intermediate, 1-exo-acetamidopyrrolizidine (AcAP) (PubMed:29537853). In sequential 2-oxoglutarate- and O(2)-consuming steps, lolO removes hydrogens from C2 and C7 of AcAP to form both carbon-oxygen bonds in N-acetylnorloline (NANL), the precursor to all other lolines (PubMed:24374065, PubMed:29537853). The enzymes lolD, lolE, lolF and lolT have also been proposed to be involved in the ether-bridge installation (PubMed:15654104). Further processing of the exocyclic moiety of NANL by fungal N-acetamidase (LolN), methyltransferase (LolM), and cytochrome P450 (LolP) enzymes, with occasional involvement of a plant acetyltransferase, generates the other known lolines (PubMed:18655839, PubMed:25531527). LolN transforms NANL to norlonine which is monomethylated and dimethylated to respectively lonine and N-methyllonine (NML) by lolM (PubMed:25531527). LolP catalyzes hydroxylation of the methyl group in N-methylloline (NML) and further oxygenation to N-formylloline (NFL) (PubMed:18655839). A plant acetyltransferase is responsible for the acetylation of loline to form N-acetylloline (NAL) (PubMed:25531527). LolA might interact with aspartate kinase to prevent feedback inhibition of its activity by these end products and thereby promote production of L-homoserine from L-aspartate (PubMed:15654104).
  Evidence for the pathway: curator inference (PMID:15654104)
Member: Dioxygenase lolE2, gene lolE2, UniProt Q5MNH2, EC 1.14.11.-
  Cofactors: Fe cation
  Function: Dioxygenase; part of the gene cluster that mediates the biosynthesis of loline alkaloids, potent insecticidal agents composed of a pyrrolizidine ring system and an uncommon ether bridge linking carbons 2 and 7 (PubMed:15654104). Lolines are structurally differentiated by the various modifications of the L-amino group and include norloline, loline, N-methylloline, N-acetylloline, N-acetylnorloline, and N-formylloline (PubMed:15861432, PubMed:25531527). The first committed step is the condensation of O-acetyl-L-homoserine (derived from L-aspartic acid) and L-proline, probably catalyzed by the gamma-type pyridoxal 5'-phosphate(PLP)-dependent enzyme lolC, to give the diamino diacid, NACPP (PubMed:15861432, PubMed:16755627). Ensuing cyclization, decarboxylation, and acetylation steps yield 1-exo-acetamidopyrrolizidine (AcAP) (PubMed:24374065). LolO is required for installation of the ether bridge upon the pathway intermediate, 1-exo-acetamidopyrrolizidine (AcAP) (PubMed:29537853). In sequential 2-oxoglutarate- and O(2)-consuming steps, lolO removes hydrogens from C2 and C7 of AcAP to form both carbon-oxygen bonds in N-acetylnorloline (NANL), the precursor to all other lolines (PubMed:24374065, PubMed:29537853). The enzymes lolD, lolE, lolF and lolT have also been proposed to be involved in the ether-bridge installation (PubMed:15654104). Further processing of the exocyclic moiety of NANL by fungal N-acetamidase (LolN), methyltransferase (LolM), and cytochrome P450 (LolP) enzymes, with occasional involvement of a plant acetyltransferase, generates the other known lolines (PubMed:18655839, PubMed:25531527). LolN transforms NANL to norlonine which is monomethylated and dimethylated to respectively lonine and N-methyllonine (NML) by lolM (PubMed:25531527). LolP catalyzes hydroxylation of the methyl group in N-methylloline (NML) and further oxygenation to N-formylloline (NFL) (PubMed:18655839). A plant acetyltransferase is responsible for the acetylation of loline to form N-acetylloline (NAL) (PubMed:25531527). LolA might interact with aspartate kinase to prevent feedback inhibition of its activity by these end products and thereby promote production of L-homoserine from L-aspartate (PubMed:15654104).
  Evidence for the pathway: curator inference (PMID:15654104)
Member: FAD-binding monooxygenase lolF1, gene lolF1, UniProt Q5MNI7, EC 1.14.13.-
  Cofactors: FAD
  Function: FAD-binding monooxygenase; part of the gene cluster that mediates the biosynthesis of loline alkaloids, potent insecticidal agents composed of a pyrrolizidine ring system and an uncommon ether bridge linking carbons 2 and 7 (PubMed:15654104). Lolines are structurally differentiated by the various modifications of the L-amino group and include norloline, loline, N-methylloline, N-acetylloline, N-acetylnorloline, and N-formylloline (PubMed:15861432, PubMed:25531527). The first committed step is the condensation of O-acetyl-L-homoserine (derived from L-aspartic acid) and L-proline, probably catalyzed by the gamma-type pyridoxal 5'-phosphate(PLP)-dependent enzyme lolC, to give the diamino diacid, NACPP (PubMed:15861432, PubMed:16755627). Ensuing cyclization, decarboxylation, and acetylation steps yield 1-exo-acetamidopyrrolizidine (AcAP) (PubMed:24374065). LolO is required for installation of the ether bridge upon the pathway intermediate, 1-exo-acetamidopyrrolizidine (AcAP) (PubMed:29537853). In sequential 2-oxoglutarate- and O(2)-consuming steps, lolO removes hydrogens from C2 and C7 of AcAP to form both carbon-oxygen bonds in N-acetylnorloline (NANL), the precursor to all other lolines (PubMed:24374065, PubMed:29537853). The enzymes lolD, lolE, lolF and lolT have also been proposed to be involved in the ether-bridge installation (PubMed:15654104). Further processing of the exocyclic moiety of NANL by fungal N-acetamidase (LolN), methyltransferase (LolM), and cytochrome P450 (LolP) enzymes, with occasional involvement of a plant acetyltransferase, generates the other known lolines (PubMed:18655839, PubMed:25531527). LolN transforms NANL to norlonine which is monomethylated and dimethylated to respectively lonine and N-methyllonine (NML) by lolM (PubMed:25531527). LolP catalyzes hydroxylation of the methyl group in N-methylloline (NML) and further oxygenation to N-formylloline (NFL) (PubMed:18655839). A plant acetyltransferase is responsible for the acetylation of loline to form N-acetylloline (NAL) (PubMed:25531527). LolA might interact with aspartate kinase to prevent feedback inhibition of its activity by these end products and thereby promote production of L-homoserine from L-aspartate (PubMed:15654104).
  Evidence for the pathway: curator inference (PMID:15654104)
Member: FAD-binding monooxygenase lolF2, gene lolF2, UniProt Q5MNH1, EC 1.14.13.-
  Cofactors: FAD
  Function: FAD-binding monooxygenase; part of the gene cluster that mediates the biosynthesis of loline alkaloids, potent insecticidal agents composed of a pyrrolizidine ring system and an uncommon ether bridge linking carbons 2 and 7 (PubMed:15654104). Lolines are structurally differentiated by the various modifications of the L-amino group and include norloline, loline, N-methylloline, N-acetylloline, N-acetylnorloline, and N-formylloline (PubMed:15861432, PubMed:25531527). The first committed step is the condensation of O-acetyl-L-homoserine (derived from L-aspartic acid) and L-proline, probably catalyzed by the gamma-type pyridoxal 5'-phosphate(PLP)-dependent enzyme lolC, to give the diamino diacid, NACPP (PubMed:15861432, PubMed:16755627). Ensuing cyclization, decarboxylation, and acetylation steps yield 1-exo-acetamidopyrrolizidine (AcAP) (PubMed:24374065). LolO is required for installation of the ether bridge upon the pathway intermediate, 1-exo-acetamidopyrrolizidine (AcAP) (PubMed:29537853). In sequential 2-oxoglutarate- and O(2)-consuming steps, lolO removes hydrogens from C2 and C7 of AcAP to form both carbon-oxygen bonds in N-acetylnorloline (NANL), the precursor to all other lolines (PubMed:24374065, PubMed:29537853). The enzymes lolD, lolE, lolF and lolT have also been proposed to be involved in the ether-bridge installation (PubMed:15654104). Further processing of the exocyclic moiety of NANL by fungal N-acetamidase (LolN), methyltransferase (LolM), and cytochrome P450 (LolP) enzymes, with occasional involvement of a plant acetyltransferase, generates the other known lolines (PubMed:18655839, PubMed:25531527). LolN transforms NANL to norlonine which is monomethylated and dimethylated to respectively lonine and N-methyllonine (NML) by lolM (PubMed:25531527). LolP catalyzes hydroxylation of the methyl group in N-methylloline (NML) and further oxygenation to N-formylloline (NFL) (PubMed:18655839). A plant acetyltransferase is responsible for the acetylation of loline to form N-acetylloline (NAL) (PubMed:25531527). LolA might interact with aspartate kinase to prevent feedback inhibition of its activity by these end products and thereby promote production of l-homoserine from l-aspartate (PubMed:15654104).
  Evidence for the pathway: curator inference (PMID:15654104)
Member: 2-oxoglutarate-dependent dioxygenase lolO1, gene lolO1, UniProt Q5MNI4, EC 1.14.-.-
  Cofactors: Fe(2+)
  Function: 2-oxoglutarate-dependent dioxygenase; part of the gene cluster that mediates the biosynthesis of loline alkaloids, potent insecticidal agents composed of a pyrrolizidine ring system and an uncommon ether bridge linking carbons 2 and 7 (PubMed:15654104). Lolines are structurally differentiated by the various modifications of the L-amino group and include norloline, loline, N-methylloline, N-acetylloline, N-acetylnorloline, and N-formylloline (PubMed:15861432, PubMed:25531527). The first committed step is the condensation of O-acetyl-L-homoserine (derived from L-aspartic acid) and L-proline, probably catalyzed by the gamma-type pyridoxal 5'-phosphate(PLP)-dependent enzyme lolC, to give the diamino diacid, NACPP (PubMed:15861432, PubMed:16755627). Ensuing cyclization, decarboxylation, and acetylation steps yield 1-exo-acetamidopyrrolizidine (AcAP) (PubMed:24374065). LolO is required for installation of the ether bridge upon the pathway intermediate, 1-exo-acetamidopyrrolizidine (AcAP) (PubMed:29537853). In sequential 2-oxoglutarate- and O(2)-consuming steps, lolO removes hydrogens from C2 and C7 of AcAP to form both carbon-oxygen bonds in N-acetylnorloline (NANL), the precursor to all other lolines (PubMed:24374065, PubMed:29537853). The enzymes lolD, lolE, lolF and lolT have also been proposed to be involved in the ether-bridge installation (PubMed:15654104). Further processing of the exocyclic moiety of NANL by fungal N-acetamidase (LolN), methyltransferase (LolM), and cytochrome P450 (LolP) enzymes, with occasional involvement of a plant acetyltransferase, generates the other known lolines (PubMed:18655839, PubMed:25531527). LolN transforms NANL to norlonine which is monomethylated and dimethylated to respectively lonine and N-methyllonine (NML) by lolM (PubMed:25531527). LolP catalyzes hydroxylation of the methyl group in N-methylloline (NML) and further oxygenation to N-formylloline (NFL) (PubMed:18655839). A plant acetyltransferase is responsible for the acetylation of loline to form N-acetylloline (NAL) (PubMed:25531527). LolA might interact with aspartate kinase to prevent feedback inhibition of its activity by these end products and thereby promote production of l-homoserine from l-aspartate (PubMed:15654104).
  Evidence for the pathway: curator inference (PMID:15654104)
Member: 2-oxoglutarate-dependent dioxygenase lolO2, gene lolO2, UniProt Q5MNH6, EC 1.14.-.-
  Cofactors: Fe(2+)
  Function: 2-oxoglutarate-dependent dioxygenase; part of the gene cluster that mediates the biosynthesis of loline alkaloids, potent insecticidal agents composed of a pyrrolizidine ring system and an uncommon ether bridge linking carbons 2 and 7 (PubMed:15654104). Lolines are structurally differentiated by the various modifications of the L-amino group and include norloline, loline, N-methylloline, N-acetylloline, N-acetylnorloline, and N-formylloline (PubMed:15861432, PubMed:25531527). The first committed step is the condensation of O-acetyl-L-homoserine (derived from L-aspartic acid) and L-proline, probably catalyzed by the gamma-type pyridoxal 5'-phosphate(PLP)-dependent enzyme lolC, to give the diamino diacid, NACPP (PubMed:15861432, PubMed:16755627). Ensuing cyclization, decarboxylation, and acetylation steps yield 1-exo-acetamidopyrrolizidine (AcAP) (PubMed:24374065). LolO is required for installation of the ether bridge upon the pathway intermediate, 1-exo-acetamidopyrrolizidine (AcAP) (PubMed:29537853). In sequential 2-oxoglutarate- and O(2)-consuming steps, lolO removes hydrogens from C2 and C7 of AcAP to form both carbon-oxygen bonds in N-acetylnorloline (NANL), the precursor to all other lolines (PubMed:24374065, PubMed:29537853). The enzymes lolD, lolE, lolF and lolT have also been proposed to be involved in the ether-bridge installation (PubMed:15654104). Further processing of the exocyclic moiety of NANL by fungal N-acetamidase (LolN), methyltransferase (LolM), and cytochrome P450 (LolP) enzymes, with occasional involvement of a plant acetyltransferase, generates the other known lolines (PubMed:18655839, PubMed:25531527). LolN transforms NANL to norlonine which is monomethylated and dimethylated to respectively lonine and N-methyllonine (NML) by lolM (PubMed:25531527). LolP catalyzes hydroxylation of the methyl group in N-methylloline (NML) and further oxygenation to N-formylloline (NFL) (PubMed:18655839). A plant acetyltransferase is responsible for the acetylation of loline to form N-acetylloline (NAL) (PubMed:25531527). LolA might interact with aspartate kinase to prevent feedback inhibition of its activity by these end products and thereby promote production of L-homoserine from L-aspartate (PubMed:15654104).
  Evidence for the pathway: curator inference (PMID:15654104)
Member: Cytochrome P450 monooxygenase lolP1, gene lolP1, UniProt Q5MNI1, EC 1.-.-.-
  Cofactors: heme
  Location: Membrane; Single-pass membrane protein
  Function: Cytochrome P450 monooxygenase; part of the gene cluster that mediates the biosynthesis of loline alkaloids, potent insecticidal agents composed of a pyrrolizidine ring system and an uncommon ether bridge linking carbons 2 and 7 (PubMed:15654104). Lolines are structurally differentiated by the various modifications of the L-amino group and include norloline, loline, N-methylloline, N-acetylloline, N-acetylnorloline, and N-formylloline (PubMed:15861432, PubMed:25531527). The first committed step is the condensation of O-acetyl-L-homoserine (derived from L-aspartic acid) and L-proline, probably catalyzed by the gamma-type pyridoxal 5'-phosphate(PLP)-dependent enzyme lolC, to give the diamino diacid, NACPP (PubMed:15861432, PubMed:16755627). Ensuing cyclization, decarboxylation, and acetylation steps yield 1-exo-acetamidopyrrolizidine (AcAP) (PubMed:24374065). LolO is required for installation of the ether bridge upon the pathway intermediate, 1-exo-acetamidopyrrolizidine (AcAP) (PubMed:29537853). In sequential 2-oxoglutarate- and O(2)-consuming steps, lolO removes hydrogens from C2 and C7 of AcAP to form both carbon-oxygen bonds in N-acetylnorloline (NANL), the precursor to all other lolines (PubMed:24374065, PubMed:29537853). The enzymes lolD, lolE, lolF and lolT have also been proposed to be involved in the ether-bridge installation (PubMed:15654104). Further processing of the exocyclic moiety of NANL by fungal N-acetamidase (LolN), methyltransferase (LolM), and cytochrome P450 (LolP) enzymes, with occasional involvement of a plant acetyltransferase, generates the other known lolines (PubMed:18655839, PubMed:25531527). LolN transforms NANL to norlonine which is monomethylated and dimethylated to respectively lonine and N-methyllonine (NML) by lolM (PubMed:25531527). LolP catalyzes hydroxylation of the methyl group in N-methylloline (NML) and further oxygenation to N-formylloline (NFL) (PubMed:18655839). A plant acetyltransferase is responsible for the acetylation of loline to form N-acetylloline (NAL) (PubMed:25531527). LolA might interact with aspartate kinase to prevent feedback inhibition of its activity by these end products and thereby promote production of L-homoserine from L-aspartate (PubMed:15654104).
  Evidence for the pathway: experimental (PMID:18655839)
Member: L-cysteine desulfhydrase-like protein lolT1, gene lolT1, UniProt Q5MNI0, EC 4.4.1.-
  Cofactors: pyridoxal 5'-phosphate
  Function: L-cysteine desulfhydrase-like protein; part of the gene cluster that mediates the biosynthesis of loline alkaloids, potent insecticidal agents composed of a pyrrolizidine ring system and an uncommon ether bridge linking carbons 2 and 7 (PubMed:15654104). Lolines are structurally differentiated by the various modifications of the L-amino group and include norloline, loline, N-methylloline, N-acetylloline, N-acetylnorloline, and N-formylloline (PubMed:15861432, PubMed:25531527). The first committed step is the condensation of O-acetyl-L-homoserine (derived from L-aspartic acid) and L-proline, probably catalyzed by the gamma-type pyridoxal 5'-phosphate(PLP)-dependent enzyme lolC, to give the diamino diacid, NACPP (PubMed:15861432, PubMed:16755627). Ensuing cyclization, decarboxylation, and acetylation steps yield 1-exo-acetamidopyrrolizidine (AcAP) (PubMed:24374065). LolO is required for installation of the ether bridge upon the pathway intermediate, 1-exo-acetamidopyrrolizidine (AcAP) (PubMed:29537853). In sequential 2-oxoglutarate- and O(2)-consuming steps, lolO removes hydrogens from C2 and C7 of AcAP to form both carbon-oxygen bonds in N-acetylnorloline (NANL), the precursor to all other lolines (PubMed:24374065, PubMed:29537853). The enzymes lolD, lolE, lolF and lolT have also been proposed to be involved in the ether-bridge installation (PubMed:15654104). Further processing of the exocyclic moiety of NANL by fungal N-acetamidase (LolN), methyltransferase (LolM), and cytochrome P450 (LolP) enzymes, with occasional involvement of a plant acetyltransferase, generates the other known lolines (PubMed:18655839, PubMed:25531527). LolN transforms NANL to norlonine which is monomethylated and dimethylated to respectively lonine and N-methyllonine (NML) by lolM (PubMed:25531527). LolP catalyzes hydroxylation of the methyl group in N-methylloline (NML) and further oxygenation to N-formylloline (NFL) (PubMed:18655839). A plant acetyltransferase is responsible for the acetylation of loline to form N-acetylloline (NAL) (PubMed:25531527). LolA might interact with aspartate kinase to prevent feedback inhibition of its activity by these end products and thereby promote production of L-homoserine from L-aspartate (PubMed:15654104).
  Evidence for the pathway: experimental (PMID:15654104)
Member: L-cysteine desulfhydrase-like protein lolT2, gene lolT2, UniProt Q5MNH3, EC 4.4.1.-
  Cofactors: pyridoxal 5'-phosphate
  Function: L-cysteine desulfhydrase-like protein; part of the gene cluster that mediates the biosynthesis of loline alkaloids, potent insecticidal agents composed of a pyrrolizidine ring system and an uncommon ether bridge linking carbons 2 and 7 (PubMed:15654104). Lolines are structurally differentiated by the various modifications of the L-amino group and include norloline, loline, N-methylloline, N-acetylloline, N-acetylnorloline, and N-formylloline (PubMed:15861432, PubMed:25531527). The first committed step is the condensation of O-acetyl-L-homoserine (derived from L-aspartic acid) and L-proline, probably catalyzed by the gamma-type pyridoxal 5'-phosphate(PLP)-dependent enzyme lolC, to give the diamino diacid, NACPP (PubMed:15861432, PubMed:16755627). Ensuing cyclization, decarboxylation, and acetylation steps yield 1-exo-acetamidopyrrolizidine (AcAP) (PubMed:24374065). LolO is required for installation of the ether bridge upon the pathway intermediate, 1-exo-acetamidopyrrolizidine (AcAP) (PubMed:29537853). In sequential 2-oxoglutarate- and O(2)-consuming steps, lolO removes hydrogens from C2 and C7 of AcAP to form both carbon-oxygen bonds in N-acetylnorloline (NANL), the precursor to all other lolines (PubMed:24374065, PubMed:29537853). The enzymes lolD, lolE, lolF and lolT have also been proposed to be involved in the ether-bridge installation (PubMed:15654104). Further processing of the exocyclic moiety of NANL by fungal N-acetamidase (LolN), methyltransferase (LolM), and cytochrome P450 (LolP) enzymes, with occasional involvement of a plant acetyltransferase, generates the other known lolines (PubMed:18655839, PubMed:25531527). LolN transforms NANL to norlonine which is monomethylated and dimethylated to respectively lonine and N-methyllonine (NML) by lolM (PubMed:25531527). LolP catalyzes hydroxylation of the methyl group in N-methylloline (NML) and further oxygenation to N-formylloline (NFL) (PubMed:18655839). A plant acetyltransferase is responsible for the acetylation of loline to form N-acetylloline (NAL) (PubMed:25531527). LolA might interact with aspartate kinase to prevent feedback inhibition of its activity by these end products and thereby promote production of L-homoserine from L-aspartate (PubMed:15654104).
  Evidence for the pathway: experimental (PMID:15654104)
